A drug

Properties:
  Formula: C17H20N2S. HCl
  Exact mass: 320.1114
  Mol weight: 320.88

Efficacy:
  Antiallergic, Anti-emetic, Antiparkinsonian, H1 receptor antagonist

Diseases:
  Perennial and seasonal allergic rhinitis

Targets:
  HRH1

Pathways of the targets:
  Calcium signaling pathway (hsa04020)
  Neuroactive ligand-receptor interaction (hsa04080)
  Inflammatory mediator regulation of TRP channels (hsa04750)

Metabolism:
  Enzyme: CYP2D6

Class:
  Anti-allergic agent
  DG01557  Histamine receptor antagonist
  DG01482  Histamine receptor H1 antagonist
  Metabolizing enzyme substrate
  DG01644  CYP2D6 substrate

The drug described above: Promethazine hydrochloride (JP19/USP)
KEGG drug D00480
Also called: Phenergan (TN); Promethegan (TN)

Products:
  PHENERGAN (Direct_Rx), PHENERGAN (Hikma Pharmaceuticals USA), PHENERGAN (Hikma Pharmaceuticals USA), PROMETHAZINE (PharmPak), PROMETHAZINE HCI (HF Acquisition Co. LLC), PROMETHAZINE HCI (HF Acquisition Co. LLC), PROMETHAZINE HYDROCHLORIDE (A-S Medication Solutions), PROMETHAZINE HYDROCHLORIDE (A-S Medication Solutions), PROMETHAZINE HYDROCHLORIDE (A-S Medication Solutions), PROMETHAZINE HYDROCHLORIDE (A-S Medication Solutions), PROMETHAZINE HYDROCHLORIDE (A-S Medication Solutions), PROMETHAZINE HYDROCHLORIDE (A-S Medication Solutions), PROMETHAZINE HYDROCHLORIDE (A-S Medication Solutions), PROMETHAZINE HYDROCHLORIDE (A-S Medication Solutions), PROMETHAZINE HYDROCHLORIDE (A-S Medication Solutions), PROMETHAZINE HYDROCHLORIDE (A-S Medication Solutions), PROMETHAZINE HYDROCHLORIDE (A-S Medication Solutions), PROMETHAZINE HYDROCHLORIDE (A-S Medication Solutions), PROMETHAZINE HYDROCHLORIDE (ASCLEMED USA), PROMETHAZINE HYDROCHLORIDE (ATLANTIC BIOLOGICALS CORP), PROMETHAZINE HYDROCHLORIDE (Actavis Pharma), PROMETHAZINE HYDROCHLORIDE (Advanced Rx Pharmacy of Tennessee), PROMETHAZINE HYDROCHLORIDE (American Health Packaging), PROMETHAZINE HYDROCHLORIDE (American Health Packaging), PROMETHAZINE HYDROCHLORIDE (Amneal Pharmaceuticals LLC), PROMETHAZINE HYDROCHLORIDE (Amneal Pharmaceuticals of New York LLC), PROMETHAZINE HYDROCHLORIDE (Asclemed USA), PROMETHAZINE HYDROCHLORIDE (Asclemed USA), PROMETHAZINE HYDROCHLORIDE (BluePoint Laboratories), PROMETHAZINE HYDROCHLORIDE (Bryant Ranch Prepack), PROMETHAZINE HYDROCHLORIDE (Bryant Ranch Prepack), PROMETHAZINE HYDROCHLORIDE (Bryant Ranch Prepack), PROMETHAZINE HYDROCHLORIDE (Bryant Ranch Prepack), PROMETHAZINE HYDROCHLORIDE (Bryant Ranch Prepack), PROMETHAZINE HYDROCHLORIDE (Bryant Ranch Prepack), PROMETHAZINE HYDROCHLORIDE (Camber Pharmaceuticals), PROMETHAZINE HYDROCHLORIDE (Cardinal Health 107), PROMETHAZINE HYDROCHLORIDE (Cardinal Health 107), PROMETHAZINE HYDROCHLORIDE (Chartwell Governmental & Specialty RX), PROMETHAZINE HYDROCHLORIDE (Chartwell RX), PROMETHAZINE HYDROCHLORIDE (Coupler LLC), PROMETHAZINE HYDROCHLORIDE (Cranbury Pharmaceuticals), PROMETHAZINE HYDROCHLORIDE (DIRECT RX), PROMETHAZINE HYDROCHLORIDE (Henry Schein), PROMETHAZINE HYDROCHLORIDE (Henry Schein), PROMETHAZINE HYDROCHLORIDE (Henry Schein), PROMETHAZINE HYDROCHLORIDE (Hikma Pharmaceuticals USA), PROMETHAZINE HYDROCHLORIDE (Hikma Pharmaceuticals USA), PROMETHAZINE HYDROCHLORIDE (Hikma Pharmaceuticals USA), PROMETHAZINE HYDROCHLORIDE (Hikma Pharmaceuticals USA), PROMETHAZINE HYDROCHLORIDE (Hikma Pharmaceuticals USA), PROMETHAZINE HYDROCHLORIDE (KVK-Tech), PROMETHAZINE HYDROCHLORIDE (Kesin Pharma Corporation), PROMETHAZINE HYDROCHLORIDE (Major Pharmaceuticals), PROMETHAZINE HYDROCHLORIDE (Medical Purchasing Solutions), PROMETHAZINE HYDROCHLORIDE (Medical Purchasing Solutions), PROMETHAZINE HYDROCHLORIDE (NCS HealthCare of KY), PROMETHAZINE HYDROCHLORIDE (Northwind Health Company), PROMETHAZINE HYDROCHLORIDE (Northwind Health Company), PROMETHAZINE HYDROCHLORIDE (Northwind Health Company), PROMETHAZINE HYDROCHLORIDE (Northwind Health Company), PROMETHAZINE HYDROCHLORIDE (Nostrum Laboratories), PROMETHAZINE HYDROCHLORIDE (NuCare Pharmaceuticals), PROMETHAZINE HYDROCHLORIDE (NuCare Pharmaceuticals), PROMETHAZINE HYDROCHLORIDE (NuCare Pharmaceuticals), PROMETHAZINE HYDROCHLORIDE (NuCare Pharmaceuticals), PROMETHAZINE HYDROCHLORIDE (NuCare Pharmaceuticals), PROMETHAZINE HYDROCHLORIDE (NuCare Pharmaceuticals), PROMETHAZINE HYDROCHLORIDE (PAI Holdings), PROMETHAZINE HYDROCHLORIDE (PD-Rx Pharmaceuticals), PROMETHAZINE HYDROCHLORIDE (PD-Rx Pharmaceuticals), PROMETHAZINE HYDROCHLORIDE (PD-Rx Pharmaceuticals), PROMETHAZINE HYDROCHLORIDE (PD-Rx Pharmaceuticals), PROMETHAZINE HYDROCHLORIDE (PD-Rx Pharmaceuticals), PROMETHAZINE HYDROCHLORIDE (PD-Rx Pharmaceuticals), PROMETHAZINE HYDROCHLORIDE (Padagis Israel Pharmaceuticals), PROMETHAZINE HYDROCHLORIDE (Preferred Pharmaceuticals), PROMETHAZINE HYDROCHLORIDE (ProPharma Distribution), PROMETHAZINE HYDROCHLORIDE (ProPharma Distribution), PROMETHAZINE HYDROCHLORIDE (Proficient Rx LP), PROMETHAZINE HYDROCHLORIDE (Proficient Rx LP), PROMETHAZINE HYDROCHLORIDE (Proficient Rx LP), PROMETHAZINE HYDROCHLORIDE (Proficient Rx LP), PROMETHAZINE HYDROCHLORIDE (QUAGEN PHARMACEUTICALS LLC), PROMETHAZINE HYDROCHLORIDE (REMEDYREPACK), PROMETHAZINE HYDROCHLORIDE (REMEDYREPACK), PROMETHAZINE HYDROCHLORIDE (REMEDYREPACK), PROMETHAZINE HYDROCHLORIDE (Sportpharm), PROMETHAZINE HYDROCHLORIDE (St. Mary's Medical Park Pharmacy), PROMETHAZINE HYDROCHLORIDE (XGen Pharmaceuticals DJB), PROMETHAZINE HYDROCHLORIDE (XGen Pharmaceuticals DJB), PROMETHAZINE HYDROCHLORIDE (Xttrium Laboratories), PROMETHAZINE HYDROCHLORIDE (Zydus Lifesciences Limited), PROMETHAZINE HYDROCHLORIDE (Zydus Pharmaceuticals USA), PROMETHEGAN (Cosette Pharmaceuticals), PROMETHEGAN (Cosette Pharmaceuticals), PROMETHEGAN (PD-Rx Pharmaceuticals)

Classification:
  Anatomical Therapeutic Chemical (ATC) classification > D DERMATOLOGICALS > D04 ANTIPRURITICS, INCL. ANTIHISTAMINES, ANESTHETICS, ETC. > D04A ANTIPRURITICS, INCL. ANTIHISTAMINES, ANESTHETICS, ETC. > D04AA Antihistamines for topical use > D04AA10 Promethazine
  Anatomical Therapeutic Chemical (ATC) classification > R RESPIRATORY SYSTEM > R06 ANTIHISTAMINES FOR SYSTEMIC USE > R06A ANTIHISTAMINES FOR SYSTEMIC USE > R06AD Phenothiazine derivatives > R06AD02 Promethazine
  USP drug classification > Antiemetics > Antiemetics, Other > Promethazine
  USP drug classification > Respiratory Tract/Pulmonary Agents > Antihistamines > Histamine (H1) Receptor Antagonists, Sedating > Promethazine
  Therapeutic category of drugs in Japan > 4  Agents affecting cellular function > 44  Allergic agents > 441  Antihistamines > 4413  Phenothiazines
  Risk category of Japanese OTC drugs > Designated second-class OTC drugs > Inorganic and organic chemicals > Promethazine
  Risk category of Japanese OTC drugs > Second-class OTC drugs > Inorganic and organic chemicals > Promethazine
  Drug groups > Anti-allergic agent > DG01557  Histamine receptor antagonist > DG01482  Histamine receptor H1 antagonist > DG00385  Promethazine
  Drug groups > Metabolizing enzyme substrate > DG01644  CYP2D6 substrate > DG00385  Promethazine
  Drug classes > Anti-allergic agent > DG01482  Histamine receptor H1 antagonist
  Target-based classification of drugs > G Protein-coupled receptors > Rhodopsin family > Histamine > HRH1
  Drugs listed in the Japanese Pharmacopoeia > Chemicals
  Drug metabolizing enzymes and transporters [br08309.html] > Drug metabolizing enzymes

Comment:
  Phenothiazine derivative
  Therapeutic category: 4413
  ATC code: D04AA10 R06AD02
  Chemical structure group: DG00385
  Product (DG00385): D00480<JP/US> D03290<JP> D08768<JP>
  Product (mixture): D11852<US> D11853<US> D11854<US> D12138<US>

Cross-references:
  CAS: 58-33-3
  PubChem: 7847546
  ChEBI: 8462
  LigandBox: D00480
  NIKKAJI: J371.970G
